N-(2-(3-chloro-5-(trifluoromethyl)-2-pyridyl)ethyl)-alpha,alpha,alpha-trifluoro-o-toluamide
Mus musculus, Comparative Toxicogenomics Database, MeSH C572868

N-(2-(3-chloro-5-(trifluoromethyl)-2-pyridyl)ethyl)-alpha,alpha,alpha-trifluoro-o-toluamide results in increased activity of protein:
- Cyp3a11 (PMID 25455223)

N-(2-(3-chloro-5-(trifluoromethyl)-2-pyridyl)ethyl)-alpha,alpha,alpha-trifluoro-o-toluamide results in increased expression of mRNA:
- Tshb (PMID 25455223)

Interactions in context:
- NR1I2 protein affects the reaction [N-(2-(3-chloro-5-(trifluoromethyl)-2-pyridyl)ethyl)-alpha,alpha,alpha-trifluoro-o-toluamide results in increased activity of CYP3A11 protein] (PMID 25455223)
- NR1I3 protein affects the reaction [N-(2-(3-chloro-5-(trifluoromethyl)-2-pyridyl)ethyl)-alpha,alpha,alpha-trifluoro-o-toluamide results in increased activity of CYP3A11 protein] (PMID 25455223)
- NR1I2 protein affects the reaction [N-(2-(3-chloro-5-(trifluoromethyl)-2-pyridyl)ethyl)-alpha,alpha,alpha-trifluoro-o-toluamide results in increased expression of TSHB mRNA] (PMID 25455223)
- NR1I2 protein results in increased susceptibility to N-(2-(3-chloro-5-(trifluoromethyl)-2-pyridyl)ethyl)-alpha,alpha,alpha-trifluoro-o-toluamide (PMID 25455223)
- NR1I3 protein affects the reaction [N-(2-(3-chloro-5-(trifluoromethyl)-2-pyridyl)ethyl)-alpha,alpha,alpha-trifluoro-o-toluamide results in increased expression of TSHB mRNA] (PMID 25455223)
- NR1I3 protein results in increased susceptibility to N-(2-(3-chloro-5-(trifluoromethyl)-2-pyridyl)ethyl)-alpha,alpha,alpha-trifluoro-o-toluamide (PMID 25455223)

Effects on cell and tissue processes:
- N-(2-(3-chloro-5-(trifluoromethyl)-2-pyridyl)ethyl)-alpha,alpha,alpha-trifluoro-o-toluamide results in increased cell population proliferation, in Thyroid Gland (PMID 25455223)
- NR1I2 protein affects the reaction [N-(2-(3-chloro-5-(trifluoromethyl)-2-pyridyl)ethyl)-alpha,alpha,alpha-trifluoro-o-toluamide results in increased cell population proliferation], in Thyroid Gland (PMID 25455223)
- NR1I3 protein affects the reaction [N-(2-(3-chloro-5-(trifluoromethyl)-2-pyridyl)ethyl)-alpha,alpha,alpha-trifluoro-o-toluamide results in increased cell population proliferation], in Thyroid Gland (PMID 25455223)
- N-(2-(3-chloro-5-(trifluoromethyl)-2-pyridyl)ethyl)-alpha,alpha,alpha-trifluoro-o-toluamide results in increased glucuronosyltransferase activity, in Liver (PMID 25455223)
- NR1I2 protein affects the reaction [N-(2-(3-chloro-5-(trifluoromethyl)-2-pyridyl)ethyl)-alpha,alpha,alpha-trifluoro-o-toluamide results in increased glucuronosyltransferase activity], in Liver (PMID 25455223)
- NR1I3 protein affects the reaction [N-(2-(3-chloro-5-(trifluoromethyl)-2-pyridyl)ethyl)-alpha,alpha,alpha-trifluoro-o-toluamide results in increased glucuronosyltransferase activity], in Liver (PMID 25455223)
